adenine and adenosine salvage I (MetaCyc pathway; reactions matched in BKMS-react)

1. adenosine + phosphate = adenine + alpha-D-ribose 1-phosphate
   enzyme: purine-nucleoside phosphorylase (EC 2.4.2.1) [Homo sapiens LACC1, PNP; Mus musculus Lacc1, Pnp; Saccharomyces cerevisiae S288C PNP1; Escherichia coli K-12 deoD, pgeF, ppnP, xapA; Bacillus subtilis subsp. subtilis str. 168 deoD, pgeF, punA]; S-methyl-5'-thioadenosine phosphorylase (EC 2.4.2.28) [Homo sapiens LACC1, MTAP; Mus musculus Lacc1, Mtap; Saccharomyces cerevisiae S288C MEU1; Escherichia coli K-12 pgeF]; S-methyl-5'-thioinosine phosphorylase (EC 2.4.2.44)
   note: natural substrates
   ids: KEGG R01561; MetaCyc ADENPHOSPHOR-RXN; SABIO-RK 133; BRENDA BS323170
2. AMP + diphosphate = adenine + 5-phospho-alpha-D-ribose 1-diphosphate
   enzyme: xanthine phosphoribosyltransferase (EC 2.4.2.22) [Escherichia coli K-12 gpt; Bacillus subtilis subsp. subtilis str. 168 xpt]; adenine phosphoribosyltransferase (EC 2.4.2.7) [Homo sapiens APRT; Mus musculus Aprt; Saccharomyces cerevisiae S288C APT1, APT2; Escherichia coli K-12 apt; Arabidopsis thaliana APT1, APT2, APT3, APT4, APT5; Bacillus subtilis subsp. subtilis str. 168 apt]; hypoxanthine phosphoribosyltransferase (EC 2.4.2.8) [Homo sapiens HPRT1; Mus musculus Hprt1; Saccharomyces cerevisiae S288C HPT1; Escherichia coli K-12 hpt; Bacillus subtilis subsp. subtilis str. 168 hprT]
   note: natural substrates
   ids: KEGG R00190; MetaCyc ADENPRIBOSYLTRAN-RXN; SABIO-RK 80; BRENDA BR47515
Gene names in square brackets are Swiss-Prot proteins with that EC number.